pyridoxal 5'-phosphate biosynthesis I

7 reactions in ModelSEED biochemistry, ordered through shared intermediates.

1. D-erythrose 4-phosphate:NAD+ oxidoreductase (rxn01331): H2O + NAD + D-Erythrose4-phosphate => NADH + 2 H+ + 4-Phosphoerythronate. EC 1.2.1.72; dG'0 -10.0 +/- 0.7 kcal/mol (eQuilibrator)
2. 4-phospho-D-erythronate:NAD+ 2-oxidoreductase (rxn02939): NAD + 4-Phosphoerythronate <=> NADH + H+ + 2-Oxo-3-hydroxy-4-phosphobutanoate. EC 1.1.1.290; dG'0 6.4 +/- 0.3 kcal/mol (eQuilibrator)
3. 3PHP transaminase (rxn20631): L-Glutamate + 2-Oxo-3-hydroxy-4-phosphobutanoate <=> 2-Oxoglutarate + 4-(Phosphonooxy)-L-threonine. EC 2.6.1.52; dG'0 2.3 +/- 0.5 kcal/mol (eQuilibrator)
4. RXN-13179.c (rxn23444): NAD + 4-(Phosphonooxy)-L-threonine <=> NADH + CO2 + 3-Amino-2-oxopropyl phosphate. EC 1.1.1.262
5. pyridoxine 5'-phosphate synthase (rxn04070): 1-deoxy-D-xylulose5-phosphate + 3-Amino-2-oxopropyl phosphate => 2 H2O + Phosphate + H+ + Pyridoxine phosphate. EC 2.6.99.2
6. Pyridoxine 5-phosphate:oxygen oxidoreductase (rxn00209): O2 + Pyridoxine phosphate => Pyridoxal phosphate + H2O2. EC 1.4.3.5
7. 1-Deoxy-D-xylulose-5-phosphate pyruvate-lyase (carboxylating) (rxn03909): Pyruvate + H+ + Glyceraldehyde3-phosphate <=> CO2 + 1-deoxy-D-xylulose5-phosphate. EC 2.2.1.7; dG'0 -8.1 +/- 1.3 kcal/mol (Group contribution)

Classes: Vitamin B6 Biosynthesis; Vitamin Biosynthesis; Cofactor, Prosthetic Group, Electron Carrier, and Vitamin Biosynthesis

Contained in: superpathway of pyridoxal 5'-phosphate biosynthesis and salvage